Organism: Homo sapiens

Receptors in cell-cell communication lists:
1. AR (Androgen receptor): listed by CellPhoneDB v5; Signaling by Steroids; ligand-receptor

Ligand: Dihydrotestosterone (made or released through SRD5A2)